Defective SLC34A2 causes pulmonary alveolar microlithiasis (PALM)

Organism: Homo sapiens
Source: Reactome R-HSA-5619045

Parent pathway: SLC transporter disorders

SLC34A1 and 2 encode Na+/Pi cotransporters, which cotransport divalent phosphate (PO4(2-), Pi) with 3 Na+ ions. SLC34A2 is abundantly expressed in lung and to a lesser extent in tissues of epithelial origin including small intestine, pancreas, prostate, and kidney. Defects in SLC34A2 are a cause of pulmonary alveolar microlithiasis (PALM; MIM:265100), a rare disease characterised by the deposition of calcium phosphate microliths throughout the lungs. The disease follows a long-term progressive course, resulting in a slow deterioration of lung function (Corut et al. 2006, Forster et al. 2013).
PMID: 23506879, 16960801

Steps:

(1) Defective SLC34A2 does not cotransport Pi, 3Na+
SLC34A1 and 2 encode Na+/Pi cotransporters, which cotransport divalent phosphate (PO4(2-), Pi) with 3 Na+ ions. SLC34A2 is abundantly expressed in lung and to a lesser extent in tissues of epithelial origin including small intestine, pancreas, prostate, and kidney. Defects in SLC34A2 are a cause of pulmonary alveolar microlithiasis (PALM; MIM:265100), a rare disease characterised by the deposition of calcium phosphate microliths throughout the lungs. The disease follows a long-term progressive course, resulting in a slow deterioration of lung function. Mutations causing PALM include Q76*, G106R, K304* and N38Tfs*8 (Corut et al. 2006, Zhonghua et al. 2009).
Failed reaction: it does not take place, and no products form. Normal inputs: 3 Na+ + Pi
Location: extracellular region
Defective catalyst: SLC34A2 mutants [plasma membrane], lacking its normal sodium:phosphate symporter activity
Where:
  SLC34A2 mutants = any of SLC34A2 G106R, SLC34A2 K304*, SLC34A2 Q76*, SLC34A2 N38Tfs*8
  SLC34A2 N38Tfs*8: with Replacement of residues 38 to 44 by TITLRHL
PMID: 20017296, 16960801

Members (1): SLC34A2